PI3K Pathway Balances Self-Renewal and Differentiation of Nephron Progenitor Cells through Beta-Catenin Signaling
The PI3K Pathway Balances Self-Renewal and Differentiation of Nephron Progenitor Cells through β-Catenin Signaling. Nils Olof Lindström, et al. Stem Cell Reports. 2015 Apr 14;4(4):551-560. PMC4400645, GA1

Text mining of the figure suggests these Homo sapiens genes: WNT9B, FAT4, CTNNB1
